Corynantheal (cpd16538) in ModelSEED biochemistry

formula C19H23N2O, charge 1, mass 294.0; SMILES C=C[C@H]1C[NH+]2CCc3c([nH]c4ccccc34)[C@@H]2C[C@@H]1CC=O; InChIKey SERYQFDKEYVUFP-DEYYWGMASA-O

KEGG C16735; MetaCyc CPD-9851

Consumed in:
- Corynantheal <=> 3 H+ + Cinchoninone (rxn12135)
- Corynantheal => Strictosidine (rxn12139)
- Corynantheal <=> Quinidinone (rxn12140)
- 2 H+ + Corynantheal <=> Cinchonamine (rxn12141)
- Corynantheal <=> 3 H+ + Cinchonidinone (rxn15747)
- Corynantheal + Acceptor <=> Cinchoninone + Donor-H2 (rxn43608)